Possible Homo sapiens genes, matched automatically to the figure's text: ASCL1, TCF3, CSNK2A1, CSNK2A2, CSNK2B, TH, BMP2

Caption: Model of mechanisms of repression of Mash1 by BMP-2/Id1. (A) In differentiating neurogenic precursors, Mash1 heterodimerizes with E proteins, which promotes phosphorylation of Mash1 on Ser152, increasing further heterodimer interaction. (B) Activation of the BMP signaling pathway leads to increased levels of Id proteins. Id proteins sequester E proteins away from Mash1, which leads not only to transcriptionally inactive complexes but also enhances degradation of Mash1 monomers.
Paper: BMP-2 decreases Mash1 stability by increasing Id1 expression. Francesc Viñals, et al. EMBO J. 2004 Sep 1;23(17):3527-3537. PMC516632, F10
Pathway figure: Model of mechanisms of repression of Mash1 by BMP-2/Id1
